Cell localization of the main thiamin dependent-enzymes and its participation in metabolic pathways
Ascorbate and Thiamin: Metabolic Modulators in Plant Acclimation Responses. Laise Rosado-Souza, et al. Plants (Basel). 2020 Jan;9(1):101. PMC7020166, F4

Cell localization of the main thiamin dependent-enzymes and its participation in metabolic pathways. Thiamin pyrophosphate (TPP), the active form of thiamin, works as an essential coenzyme for the enzymes involved in photosynthesis in chloroplasts, pentose phosphate pathway, and alcoholic fermentation in cytoplasm, as well as in ATP synthesis in the participation in oxidative decarboxylation of pyruvate and tricarboxylic acid cycle in mitochondrial central metabolism. Thiamin has also been shown to be involved in the acclimation responses to abiotic stresses; photoperiod; and working directly as an antioxidant, scavenging ROS; a protection molecule; and indirectly by contributing to the cell energy poll, conferring the cell the necessary metabolic flexibility to acclimate to new conditions. The thiamin-dependent enzymes shown are α-ketose transketolase (TK); 1-deoxy-D-xylulose-5-phosphate synthase (DXPS); acetohydroxyacid synthase (AHAS); pyruvate dehydrogenase (PDH); 2-oxoglutarate dehydrogenase (OGDH); and branched chain 2-oxoacid dehydrogenase (BCOADH). MEP, methylerythritol pathway.
